Ortholog: mevalonyl-CoA ligase
KEGG ortholog K22149
Symbol: SIDI

Reactions catalysed
(R)-Mevalonate <=> Mevalonyl-CoA (R13751)

Pathways
Biosynthesis of various siderophores (map00975)
Metabolic pathways (map01100)
Biosynthesis of secondary metabolites (map01110)

Modules
Fusarinine C biosynthesis, ornithine => fusarinine C (M01071)

Cross-references
COG: COG0318

References
Grundlinger M et al. Fungal siderophore biosynthesis is partially localized in peroxisomes. Mol Microbiol 88:862-75 (2013) PMID:23617799
